3-Pyridinecarboxylic acid, 1,4-dihydro-2,6-dimethyl-5-nitro-4-(2-(trifluoromethyl)phenyl)-, Methyl ester
Mus musculus, Comparative Toxicogenomics Database, MeSH D001498

3-Pyridinecarboxylic acid, 1,4-dihydro-2,6-dimethyl-5-nitro-4-(2-(trifluoromethyl)phenyl)-, Methyl ester results in increased expression of protein:
- Camk2a, Gria1, Gria2 (PMID 28194001)
- Bax, Prkcd (PMID 37308051)

3-Pyridinecarboxylic acid, 1,4-dihydro-2,6-dimethyl-5-nitro-4-(2-(trifluoromethyl)phenyl)-, Methyl ester results in decreased expression of protein:
- Bcl2, Bcl2l1 (PMID 37308051)

3-Pyridinecarboxylic acid, 1,4-dihydro-2,6-dimethyl-5-nitro-4-(2-(trifluoromethyl)phenyl)-, Methyl ester results in increased expression of:
- Fos, Jun (PMID 15084442)

3-Pyridinecarboxylic acid, 1,4-dihydro-2,6-dimethyl-5-nitro-4-(2-(trifluoromethyl)phenyl)-, Methyl ester results in increased cleavage of protein:
- Casp3 (PMID 37308051)

3-Pyridinecarboxylic acid, 1,4-dihydro-2,6-dimethyl-5-nitro-4-(2-(trifluoromethyl)phenyl)-, Methyl ester results in increased expression of mRNA:
- Fos (PMID 7531829)

3-Pyridinecarboxylic acid, 1,4-dihydro-2,6-dimethyl-5-nitro-4-(2-(trifluoromethyl)phenyl)-, Methyl ester results in increased phosphorylation of protein:
- Gria1 (PMID 28194001)

3-Pyridinecarboxylic acid, 1,4-dihydro-2,6-dimethyl-5-nitro-4-(2-(trifluoromethyl)phenyl)-, Methyl ester results in decreased activity of protein:
- Sod2 (PMID 37308051)

Interactions in context:
- Acetylcysteine inhibits the reaction [ginsenoside Re inhibits the reaction [3-Pyridinecarboxylic acid, 1,4-dihydro-2,6-dimethyl-5-nitro-4-(2-(trifluoromethyl)phenyl)-, Methyl ester results in increased expression of BAX protein]] (PMID 37308051)
- Cyclosporine inhibits the reaction [ginsenoside Re inhibits the reaction [3-Pyridinecarboxylic acid, 1,4-dihydro-2,6-dimethyl-5-nitro-4-(2-(trifluoromethyl)phenyl)-, Methyl ester results in increased expression of BAX protein]] (PMID 37308051)
- ginsenoside Re inhibits the reaction [3-Pyridinecarboxylic acid, 1,4-dihydro-2,6-dimethyl-5-nitro-4-(2-(trifluoromethyl)phenyl)-, Methyl ester results in increased expression of BAX protein] (PMID 37308051)
- 3-nitropropionic acid inhibits the reaction [ginsenoside Re inhibits the reaction [3-Pyridinecarboxylic acid, 1,4-dihydro-2,6-dimethyl-5-nitro-4-(2-(trifluoromethyl)phenyl)-, Methyl ester results in decreased expression of BCL2 protein]] (PMID 37308051)
- Acetylcysteine inhibits the reaction [3-Pyridinecarboxylic acid, 1,4-dihydro-2,6-dimethyl-5-nitro-4-(2-(trifluoromethyl)phenyl)-, Methyl ester results in decreased expression of BCL2 protein] (PMID 37308051)
- Cyclosporine inhibits the reaction [3-Pyridinecarboxylic acid, 1,4-dihydro-2,6-dimethyl-5-nitro-4-(2-(trifluoromethyl)phenyl)-, Methyl ester results in decreased expression of BCL2 protein] (PMID 37308051)
- ginsenoside Re inhibits the reaction [3-Pyridinecarboxylic acid, 1,4-dihydro-2,6-dimethyl-5-nitro-4-(2-(trifluoromethyl)phenyl)-, Methyl ester results in decreased expression of BCL2 protein] (PMID 37308051)
- 3-nitropropionic acid inhibits the reaction [ginsenoside Re inhibits the reaction [3-Pyridinecarboxylic acid, 1,4-dihydro-2,6-dimethyl-5-nitro-4-(2-(trifluoromethyl)phenyl)-, Methyl ester results in decreased expression of BCL2L1 protein]] (PMID 37308051)
- Acetylcysteine inhibits the reaction [3-Pyridinecarboxylic acid, 1,4-dihydro-2,6-dimethyl-5-nitro-4-(2-(trifluoromethyl)phenyl)-, Methyl ester results in decreased expression of BCL2L1 protein] (PMID 37308051)
- Cyclosporine inhibits the reaction [3-Pyridinecarboxylic acid, 1,4-dihydro-2,6-dimethyl-5-nitro-4-(2-(trifluoromethyl)phenyl)-, Methyl ester results in decreased expression of BCL2L1 protein] (PMID 37308051)
- ginsenoside Re inhibits the reaction [3-Pyridinecarboxylic acid, 1,4-dihydro-2,6-dimethyl-5-nitro-4-(2-(trifluoromethyl)phenyl)-, Methyl ester results in decreased expression of BCL2L1 protein] (PMID 37308051)
- 3-Pyridinecarboxylic acid, 1,4-dihydro-2,6-dimethyl-5-nitro-4-(2-(trifluoromethyl)phenyl)-, Methyl ester promotes the reaction [CACNA1F protein results in increased transport of Barium] (PMID 14744918)
- 3-nitropropionic acid inhibits the reaction [ginsenoside Re inhibits the reaction [3-Pyridinecarboxylic acid, 1,4-dihydro-2,6-dimethyl-5-nitro-4-(2-(trifluoromethyl)phenyl)-, Methyl ester results in increased cleavage of CASP3 protein]] (PMID 37308051)
- Acetylcysteine inhibits the reaction [3-Pyridinecarboxylic acid, 1,4-dihydro-2,6-dimethyl-5-nitro-4-(2-(trifluoromethyl)phenyl)-, Methyl ester results in increased cleavage of CASP3 protein] (PMID 37308051)
- Cyclosporine inhibits the reaction [3-Pyridinecarboxylic acid, 1,4-dihydro-2,6-dimethyl-5-nitro-4-(2-(trifluoromethyl)phenyl)-, Methyl ester results in increased cleavage of CASP3 protein] (PMID 37308051)
- ginsenoside Re inhibits the reaction [3-Pyridinecarboxylic acid, 1,4-dihydro-2,6-dimethyl-5-nitro-4-(2-(trifluoromethyl)phenyl)-, Methyl ester results in increased cleavage of CASP3 protein] (PMID 37308051)
- Dextromethorphan inhibits the reaction [3-Pyridinecarboxylic acid, 1,4-dihydro-2,6-dimethyl-5-nitro-4-(2-(trifluoromethyl)phenyl)-, Methyl ester results in increased expression of FOS] (PMID 15084442)
- dimemorfan inhibits the reaction [3-Pyridinecarboxylic acid, 1,4-dihydro-2,6-dimethyl-5-nitro-4-(2-(trifluoromethyl)phenyl)-, Methyl ester results in increased expression of FOS] (PMID 15084442)
- W 7 inhibits the reaction [3-Pyridinecarboxylic acid, 1,4-dihydro-2,6-dimethyl-5-nitro-4-(2-(trifluoromethyl)phenyl)-, Methyl ester results in increased expression of FOS mRNA] (PMID 7531829)
- 3-Pyridinecarboxylic acid, 1,4-dihydro-2,6-dimethyl-5-nitro-4-(2-(trifluoromethyl)phenyl)-, Methyl ester inhibits the reaction [arsenite inhibits the reaction [Glucose results in increased secretion of INS1 protein]] (PMID 31332465)
- 3-Pyridinecarboxylic acid, 1,4-dihydro-2,6-dimethyl-5-nitro-4-(2-(trifluoromethyl)phenyl)-, Methyl ester inhibits the reaction [dimethylarsinous acid inhibits the reaction [Glucose results in increased secretion of INS1 protein]] (PMID 31332465)
- 3-Pyridinecarboxylic acid, 1,4-dihydro-2,6-dimethyl-5-nitro-4-(2-(trifluoromethyl)phenyl)-, Methyl ester inhibits the reaction [methylarsonite inhibits the reaction [Glucose results in increased secretion of INS1 protein]] (PMID 31332465)
- 3-Pyridinecarboxylic acid, 1,4-dihydro-2,6-dimethyl-5-nitro-4-(2-(trifluoromethyl)phenyl)-, Methyl ester promotes the reaction [Glucose results in increased secretion of INS1 protein] (PMID 31332465)
- arsenite inhibits the reaction [3-Pyridinecarboxylic acid, 1,4-dihydro-2,6-dimethyl-5-nitro-4-(2-(trifluoromethyl)phenyl)-, Methyl ester promotes the reaction [Glucose results in increased secretion of INS1 protein]] (PMID 31332465)
- dimethylarsinous acid inhibits the reaction [3-Pyridinecarboxylic acid, 1,4-dihydro-2,6-dimethyl-5-nitro-4-(2-(trifluoromethyl)phenyl)-, Methyl ester promotes the reaction [Glucose results in increased secretion of INS1 protein]] (PMID 31332465)
- methylarsonite inhibits the reaction [3-Pyridinecarboxylic acid, 1,4-dihydro-2,6-dimethyl-5-nitro-4-(2-(trifluoromethyl)phenyl)-, Methyl ester promotes the reaction [Glucose results in increased secretion of INS1 protein]] (PMID 31332465)
- Dextromethorphan inhibits the reaction [3-Pyridinecarboxylic acid, 1,4-dihydro-2,6-dimethyl-5-nitro-4-(2-(trifluoromethyl)phenyl)-, Methyl ester results in increased expression of JUN] (PMID 15084442)
- dimemorfan inhibits the reaction [3-Pyridinecarboxylic acid, 1,4-dihydro-2,6-dimethyl-5-nitro-4-(2-(trifluoromethyl)phenyl)-, Methyl ester results in increased expression of JUN] (PMID 15084442)
- 3-nitropropionic acid inhibits the reaction [ginsenoside Re inhibits the reaction [3-Pyridinecarboxylic acid, 1,4-dihydro-2,6-dimethyl-5-nitro-4-(2-(trifluoromethyl)phenyl)-, Methyl ester results in increased cleavage of and results in increased phosphorylation of PRKCD protein]] (PMID 37308051)
- 3-Pyridinecarboxylic acid, 1,4-dihydro-2,6-dimethyl-5-nitro-4-(2-(trifluoromethyl)phenyl)-, Methyl ester results in increased cleavage of and results in increased phosphorylation of PRKCD protein (PMID 37308051)
- Acetylcysteine inhibits the reaction [3-Pyridinecarboxylic acid, 1,4-dihydro-2,6-dimethyl-5-nitro-4-(2-(trifluoromethyl)phenyl)-, Methyl ester results in increased cleavage of and results in increased phosphorylation of PRKCD protein] (PMID 37308051)
- Cyclosporine inhibits the reaction [3-Pyridinecarboxylic acid, 1,4-dihydro-2,6-dimethyl-5-nitro-4-(2-(trifluoromethyl)phenyl)-, Methyl ester results in increased cleavage of and results in increased phosphorylation of PRKCD protein] (PMID 37308051)
- ginsenoside Re inhibits the reaction [3-Pyridinecarboxylic acid, 1,4-dihydro-2,6-dimethyl-5-nitro-4-(2-(trifluoromethyl)phenyl)-, Methyl ester results in increased cleavage of and results in increased phosphorylation of PRKCD protein] (PMID 37308051)
- ginsenoside Re inhibits the reaction [3-Pyridinecarboxylic acid, 1,4-dihydro-2,6-dimethyl-5-nitro-4-(2-(trifluoromethyl)phenyl)-, Methyl ester results in decreased activity of SOD2 protein] (PMID 37308051)

Effects on cell and tissue processes:
- 3-Pyridinecarboxylic acid, 1,4-dihydro-2,6-dimethyl-5-nitro-4-(2-(trifluoromethyl)phenyl)-, Methyl ester affects cellular calcium ion homeostasis, in Hippocampus, Mitochondria (PMID 37308051)
- [3-Pyridinecarboxylic acid, 1,4-dihydro-2,6-dimethyl-5-nitro-4-(2-(trifluoromethyl)phenyl)-, Methyl ester affects cellular calcium ion homeostasis] which results in increased abundance of Calcium, in Hippocampus, Mitochondria (PMID 37308051)
- Acetylcysteine inhibits the reaction [[3-Pyridinecarboxylic acid, 1,4-dihydro-2,6-dimethyl-5-nitro-4-(2-(trifluoromethyl)phenyl)-, Methyl ester affects cellular calcium ion homeostasis] which results in increased abundance of Calcium], in Hippocampus, Mitochondria (PMID 37308051)
- ginsenoside Re inhibits the reaction [[3-Pyridinecarboxylic acid, 1,4-dihydro-2,6-dimethyl-5-nitro-4-(2-(trifluoromethyl)phenyl)-, Methyl ester affects cellular calcium ion homeostasis] which results in increased abundance of Calcium], in Hippocampus, Mitochondria (PMID 37308051)
- 3-Pyridinecarboxylic acid, 1,4-dihydro-2,6-dimethyl-5-nitro-4-(2-(trifluoromethyl)phenyl)-, Methyl ester results in increased detection of oxidative stress, in Hippocampus (PMID 37308051)
- [3-Pyridinecarboxylic acid, 1,4-dihydro-2,6-dimethyl-5-nitro-4-(2-(trifluoromethyl)phenyl)-, Methyl ester results in increased detection of oxidative stress] which results in increased abundance of 4-hydroxy-2-nonenal, in Hippocampus, Mitochondria (PMID 37308051)
- [3-Pyridinecarboxylic acid, 1,4-dihydro-2,6-dimethyl-5-nitro-4-(2-(trifluoromethyl)phenyl)-, Methyl ester results in increased detection of oxidative stress] which results in increased abundance of Reactive Oxygen Species, in Hippocampus, Mitochondria (PMID 37308051)
- [3-Pyridinecarboxylic acid, 1,4-dihydro-2,6-dimethyl-5-nitro-4-(2-(trifluoromethyl)phenyl)-, Methyl ester results in increased detection of oxidative stress] which results in increased protein oxidation, in Hippocampus, Mitochondria (PMID 37308051)
- ginsenoside Re inhibits the reaction [3-Pyridinecarboxylic acid, 1,4-dihydro-2,6-dimethyl-5-nitro-4-(2-(trifluoromethyl)phenyl)-, Methyl ester results in increased detection of oxidative stress], in Hippocampus (PMID 37308051)
- ginsenoside Re inhibits the reaction [[3-Pyridinecarboxylic acid, 1,4-dihydro-2,6-dimethyl-5-nitro-4-(2-(trifluoromethyl)phenyl)-, Methyl ester results in increased detection of oxidative stress] which results in increased abundance of 4-hydroxy-2-nonenal], in Hippocampus, Mitochondria (PMID 37308051)
- ginsenoside Re inhibits the reaction [[3-Pyridinecarboxylic acid, 1,4-dihydro-2,6-dimethyl-5-nitro-4-(2-(trifluoromethyl)phenyl)-, Methyl ester results in increased detection of oxidative stress] which results in increased abundance of Reactive Oxygen Species], in Hippocampus, Mitochondria (PMID 37308051)
- ginsenoside Re inhibits the reaction [[3-Pyridinecarboxylic acid, 1,4-dihydro-2,6-dimethyl-5-nitro-4-(2-(trifluoromethyl)phenyl)-, Methyl ester results in increased detection of oxidative stress] which results in increased protein oxidation], in Hippocampus, Mitochondria (PMID 37308051)
- 3-Pyridinecarboxylic acid, 1,4-dihydro-2,6-dimethyl-5-nitro-4-(2-(trifluoromethyl)phenyl)-, Methyl ester results in decreased glutathione peroxidase activity, in Hippocampus, Mitochondria (PMID 37308051)
- ginsenoside Re inhibits the reaction [3-Pyridinecarboxylic acid, 1,4-dihydro-2,6-dimethyl-5-nitro-4-(2-(trifluoromethyl)phenyl)-, Methyl ester results in decreased glutathione peroxidase activity], in Hippocampus, Mitochondria (PMID 37308051)
- 3-Pyridinecarboxylic acid, 1,4-dihydro-2,6-dimethyl-5-nitro-4-(2-(trifluoromethyl)phenyl)-, Methyl ester promotes the reaction [Cocaine results in increased locomotion involved in locomotory behavior], in Ventral Tegmental Area (PMID 28194001)
- 3-nitropropionic acid inhibits the reaction [ginsenoside Re inhibits the reaction [[3-Pyridinecarboxylic acid, 1,4-dihydro-2,6-dimethyl-5-nitro-4-(2-(trifluoromethyl)phenyl)-, Methyl ester results in increased microglial cell activation] which results in increased expression of AIF1 protein]], in CA1 Region, Hippocampal (PMID 37308051)
- 3-Pyridinecarboxylic acid, 1,4-dihydro-2,6-dimethyl-5-nitro-4-(2-(trifluoromethyl)phenyl)-, Methyl ester results in increased microglial cell activation, in CA1 Region, Hippocampal (PMID 37308051)
- [3-Pyridinecarboxylic acid, 1,4-dihydro-2,6-dimethyl-5-nitro-4-(2-(trifluoromethyl)phenyl)-, Methyl ester results in increased microglial cell activation] which results in increased expression of AIF1 protein, in CA1 Region, Hippocampal (PMID 37308051)
- Acetylcysteine inhibits the reaction [[3-Pyridinecarboxylic acid, 1,4-dihydro-2,6-dimethyl-5-nitro-4-(2-(trifluoromethyl)phenyl)-, Methyl ester results in increased microglial cell activation] which results in increased expression of AIF1 protein], in CA1 Region, Hippocampal (PMID 37308051)
- bryostatin 1 inhibits the reaction [ginsenoside Re inhibits the reaction [[3-Pyridinecarboxylic acid, 1,4-dihydro-2,6-dimethyl-5-nitro-4-(2-(trifluoromethyl)phenyl)-, Methyl ester results in increased microglial cell activation] which results in increased expression of AIF1 protein]], in CA1 Region, Hippocampal (PMID 37308051)
- Cyclosporine inhibits the reaction [[3-Pyridinecarboxylic acid, 1,4-dihydro-2,6-dimethyl-5-nitro-4-(2-(trifluoromethyl)phenyl)-, Methyl ester results in increased microglial cell activation] which results in increased expression of AIF1 protein], in CA1 Region, Hippocampal (PMID 37308051)
- ginsenoside Re inhibits the reaction [[3-Pyridinecarboxylic acid, 1,4-dihydro-2,6-dimethyl-5-nitro-4-(2-(trifluoromethyl)phenyl)-, Methyl ester results in increased microglial cell activation] which results in increased expression of AIF1 protein], in CA1 Region, Hippocampal (PMID 37308051)
- PRKCD protein affects the reaction [[3-Pyridinecarboxylic acid, 1,4-dihydro-2,6-dimethyl-5-nitro-4-(2-(trifluoromethyl)phenyl)-, Methyl ester results in increased microglial cell activation] which results in increased expression of AIF1 protein], in CA1 Region, Hippocampal (PMID 37308051)
- rottlerin inhibits the reaction [[3-Pyridinecarboxylic acid, 1,4-dihydro-2,6-dimethyl-5-nitro-4-(2-(trifluoromethyl)phenyl)-, Methyl ester results in increased microglial cell activation] which results in increased expression of AIF1 protein], in CA1 Region, Hippocampal (PMID 37308051)
- 3-nitropropionic acid inhibits the reaction [ginsenoside Re inhibits the reaction [3-Pyridinecarboxylic acid, 1,4-dihydro-2,6-dimethyl-5-nitro-4-(2-(trifluoromethyl)phenyl)-, Methyl ester results in increased neuron death]], in CA1 Region, Hippocampal, Pyramidal Cells (PMID 37308051)
- 3-Pyridinecarboxylic acid, 1,4-dihydro-2,6-dimethyl-5-nitro-4-(2-(trifluoromethyl)phenyl)-, Methyl ester results in increased neuron death, in CA1 Region, Hippocampal, Pyramidal Cells (PMID 37308051)
- Acetylcysteine inhibits the reaction [3-Pyridinecarboxylic acid, 1,4-dihydro-2,6-dimethyl-5-nitro-4-(2-(trifluoromethyl)phenyl)-, Methyl ester results in increased neuron death], in CA1 Region, Hippocampal, Pyramidal Cells (PMID 37308051)
- bryostatin 1 inhibits the reaction [ginsenoside Re inhibits the reaction [3-Pyridinecarboxylic acid, 1,4-dihydro-2,6-dimethyl-5-nitro-4-(2-(trifluoromethyl)phenyl)-, Methyl ester results in increased neuron death]], in CA1 Region, Hippocampal, Pyramidal Cells (PMID 37308051)
- Cyclosporine inhibits the reaction [3-Pyridinecarboxylic acid, 1,4-dihydro-2,6-dimethyl-5-nitro-4-(2-(trifluoromethyl)phenyl)-, Methyl ester results in increased neuron death], in CA1 Region, Hippocampal, Pyramidal Cells (PMID 37308051)
- ginsenoside Re inhibits the reaction [3-Pyridinecarboxylic acid, 1,4-dihydro-2,6-dimethyl-5-nitro-4-(2-(trifluoromethyl)phenyl)-, Methyl ester results in increased neuron death], in CA1 Region, Hippocampal, Pyramidal Cells (PMID 37308051)
- Minocycline inhibits the reaction [3-Pyridinecarboxylic acid, 1,4-dihydro-2,6-dimethyl-5-nitro-4-(2-(trifluoromethyl)phenyl)-, Methyl ester results in increased neuron death], in CA1 Region, Hippocampal, Pyramidal Cells (PMID 37308051)
- PRKCD protein affects the reaction [3-Pyridinecarboxylic acid, 1,4-dihydro-2,6-dimethyl-5-nitro-4-(2-(trifluoromethyl)phenyl)-, Methyl ester results in increased neuron death], in CA1 Region, Hippocampal, Pyramidal Cells (PMID 37308051)
- rottlerin inhibits the reaction [3-Pyridinecarboxylic acid, 1,4-dihydro-2,6-dimethyl-5-nitro-4-(2-(trifluoromethyl)phenyl)-, Methyl ester results in increased neuron death], in CA1 Region, Hippocampal, Pyramidal Cells (PMID 37308051)
- Escitalopram inhibits the reaction [[Potassium Chloride co-treated with 3-Pyridinecarboxylic acid, 1,4-dihydro-2,6-dimethyl-5-nitro-4-(2-(trifluoromethyl)phenyl)-, Methyl ester] results in increased positive regulation of smooth muscle contraction], in Urinary Bladder, Muscle, Smooth (PMID 36736438)
- [Potassium Chloride co-treated with 3-Pyridinecarboxylic acid, 1,4-dihydro-2,6-dimethyl-5-nitro-4-(2-(trifluoromethyl)phenyl)-, Methyl ester] results in increased positive regulation of smooth muscle contraction, in Urinary Bladder, Muscle, Smooth (PMID 36736438)
- 3-Pyridinecarboxylic acid, 1,4-dihydro-2,6-dimethyl-5-nitro-4-(2-(trifluoromethyl)phenyl)-, Methyl ester affects regulation of mitochondrial membrane potential, in Hippocampus, Mitochondria (PMID 37308051)
- Acetylcysteine inhibits the reaction [3-Pyridinecarboxylic acid, 1,4-dihydro-2,6-dimethyl-5-nitro-4-(2-(trifluoromethyl)phenyl)-, Methyl ester affects regulation of mitochondrial membrane potential], in Hippocampus, Mitochondria (PMID 37308051)
- ginsenoside Re inhibits the reaction [3-Pyridinecarboxylic acid, 1,4-dihydro-2,6-dimethyl-5-nitro-4-(2-(trifluoromethyl)phenyl)-, Methyl ester affects regulation of mitochondrial membrane potential], in Hippocampus, Mitochondria (PMID 37308051)
- 3-Pyridinecarboxylic acid, 1,4-dihydro-2,6-dimethyl-5-nitro-4-(2-(trifluoromethyl)phenyl)-, Methyl ester promotes the reaction [Cocaine results in increased sensitization], in Ventral Tegmental Area (PMID 28194001)
